Pathway figure: Three greatly important metabolic pathways in digestive system tumors
Paper: HCMMD: systematic evaluation of metabolites in body fluids as liquid biopsy biomarker for human cancers. Xun Dong, et al. Aging (Albany NY). 2024 Apr 30;16(8). PMC11087094, F4
Text mining of the figure suggests these Homo sapiens genes: SRD5A1, HSD17B2, GLUL, PGP, AGXT, CYP11B1, CYP11B2, HSD11B2, CS, PC

Caption: Three greatly important metabolic pathways in digestive system tumors. The metabolic process of metabolites and the proteins involved in their regulation. Differentially expressed metabolites (red), unchanged metabolites (grey) regulated proteins (yellow), metabolic pathway names (blue). Abbreviations: acnA: aconitate hydratase; AGXT: alanine-glyoxylate transaminase/serine-glyoxylate transaminase and serine-pyruvate transaminase; CS: citrate synthase; CYP11A: cholesterol monooxygenase; CYP17A: steroid 17alpha-monooxygenase/17alpha-hydroxyprogesterone deacetylase; CYP19A: aromatase; CYP11B1: steroid 11beta-monooxygenase; CYP11B2: steroid 11beta-monooxygenase/corticosterone 18-monooxygenase; CYP21A: steroid 21-monooxygenase; GGAT: glutamate--glyoxylate aminotransferase; GLU: glutamate synthase; GLUL: glutamine synthetase; GLUT1: glucose transporter 1; glyA: glycine hydroxymethyltransferase; GOT: aspartate aminotransferase; HAO: (S)-2-hydroxy-acid oxidase; HSD17B2: corticosteroid 11-beta-dehydrogenase isozyme 2; HSD17B2: 17beta-estradiol 17-dehydrogenase/3alpha(17beta)-hydroxysteroid dehydrogenase; HSD3B: 3beta-hydroxy-Delta5-steroid dehydrogenase; IL4I1: L-amino-acid oxidase; ICL: isocitrate lyase; mdh: malate dehydrogenase; PAT: bifunctional aspartate aminotransferase and glutamate/aspartate-prephenate aminotransferase; PC: pyruvate carboxylase; PGP: phosphoglycolate phosphatase; pheA2: prephenate dehydratase; SRD5A1: 3-oxo-5-alpha-steroid 4-dehydrogenase 1; tyrA2: prephenate dehydrogenase; tyrC: cyclohexadieny/prephenate dehydrogenase
